Reaction: G10556 + UDP-N-acetyl-D-glucosamine <=> G10555 + UDP
KEGG reaction R06174

Equation:
G10556 + UDP-N-acetyl-D-glucosamine <=> G10555 + UDP

Enzymes:
  undecaprenyldiphospho-muramoylpentapeptide beta-N-acetylglucosaminyltransferase (EC 2.4.1.227)

Orthologs:
  UDP-N-acetylglucosamine--N-acetylmuramyl-(pentapeptide) pyrophosphoryl-undecaprenol N-acetylglucosamine transferase (murG, K02563): Arabidopsis AT1G73740; E. coli murG

Comment:
  Same as: R05032
